Fgf21
Organism: Mus musculus
Protein name: Fibroblast growth factor 21

Receptors in cell-cell communication lists:
1. Fgfr1 (Fibroblast growth factor receptor 1): listed by CellChatDB v2, CellTalkDB, ConnectomeDB2025, LIANA mouse consensus, NicheNet v1, OmniPath ligrecextra; FGF signalling; secreted signaling; inferred from the human pair; predicted; stimulation; PMID 4393358, 23403721, 16597617, 25772309, 22442730
2. Fgfr4 (Fibroblast growth factor receptor 4): listed by Baccin 2020, Cain 2020, ConnectomeDB2025, LIANA mouse consensus, NicheNet v1, Skelly 2018; inferred from the human pair; predicted; GrowthFactor; secreted ligand; curators' verdict: not expressed; PMID 16597617
3. Fgfr2 (Fibroblast growth factor receptor 2): listed by Cain 2020, CellTalkDB, ConnectomeDB2025, LIANA mouse consensus, Skelly 2018; inferred from the human pair; PMID 16597617
4. Fgfr3 (Fibroblast growth factor receptor 3): listed by CellChatDB v2, CellTalkDB, ConnectomeDB2025, LIANA mouse consensus; FGF signalling; secreted signaling; inferred from the human pair; PMID 4393358, 16597617, 23403721
5. Klb (Beta-klotho): listed by CellTalkDB, ConnectomeDB2025, LIANA mouse consensus; PMID 22442730
6. A0A0J9YUX1: listed by OmniPath ligrecextra; stimulation; PMID 25772309, 16597617
7. A0A0R4IZY3: listed by OmniPath ligrecextra; stimulation; PMID 22442730, 16597617
8. Cd36 (Platelet glycoprotein 4): listed by NicheNet v1; predicted
9. Cdh7 (Cadherin-7): listed by NicheNet v1; predicted
10. E9QK53: listed by OmniPath ligrecextra; stimulation; PMID 16597617